Iodinated I 131 albumin aggregated (USP)
KEGG drug D02789
Also called: Albumin aggregated iodinated I 131

## Efficacy
- Radioactive agent

## Cross-references
- PubChem: 17396947
